Automatic matches of the figure's words to Homo sapiens gene names (unchecked): BECN1, ABL2, RERE, ATG7, TP53, TP63, TP73, CDKN1A, TCEAL1, NSG1, H3P16

Caption: An overview of the crosstalk between P53 and autophagy. Autophagy can repress P53 through the inhibition of upstream activating proteins as well as P53 itself. This forms a negative feedback loop (red) as P53 induces autophagy through the inhibition of the IGF–AKT–mTOR pathway and subsequent increase in BECLIN-1 levels, which plays a role in autophagosome formation. P53 also induces the expression of autophagy-related genes (ARG). Autophagy induces cell survival, which is effectuated by the binding of ATG7 to P53, ultimately leading to P53-dependent P21 expression and subsequent cell cycle arrest (green). The loss of ATG-7 results in apoptosis (blue), as P53 induces the expression and activation of pro-apoptotic proteins. Apoptosis and autophagy have mutually inhibitory effects on one another.
Paper: Mechanisms of TP53 Pathway Inactivation in Embryonic and Somatic Cells—Relevance for Understanding (Germ Cell) Tumorigenesis. Dennis M. Timmerman, et al. Int J Mol Sci. 2021 May;22(10):5377. PMC8161298, F5
Pathway figure: TP53 Pathway Inactivation in Embryonic and Somatic Cells—Relevance for Understanding (Germ Cell) Tumorigenesis
